microRNA: hsa-miR-548t-3p
Species: Mus musculus
Database: miRTarBase
Content: experimentally tested microRNA to target interactions; genes are those of the organism named

Weak evidence from HITS-CLIP聽, PMID 24038734 (2):
Slc30a3, Vma22
